Organism: Homo sapiens
Source: PhosphoSitePlus disease-associated sites

Proteins with increased modification (2):
- EZH2 (enhancer of zeste 2 polycomb repressive complex 2 subunit): S21-p increased; PMID 26517694
- KIF11 (kinesin family member 11): T926-p increased; PMID 25660025

Disease: multiple myeloma
